MNXR154865: Transport of Biliverdin

Reaction: Na(+) [side 1] + biliverdin IXalpha [side 1] = Na(+) [side 2] + biliverdin IXalpha [side 2]
Mass and charge balanced. Transport between compartments.
Compounds:
- Na(+) (MNXM27; chebi:29101), Na, charge 1, SMILES [Na+]
- biliverdin IXalpha (MNXM416; chebi:57991), C33H32N4O6, charge -2, SMILES C=CC1=C(C)/C(=C/C2=N/C(=C\C3=C(CCC(=O)[O-])C(C)=C(/C=C4\NC(=O)C(C)=C4C=C)N3)C(CCC(=O)[O-])=C2C)NC1=O

The same reaction in each source database:
- BiGG BILIVERDt (Transport of Biliverdin): Sodium [extracellular] + Biliverdin cytosol [extracellular] = Sodium [cytosol] + Biliverdin cytosol [cytosol]
- VMH BILIVERDt: Sodium [cytosol] + biliverdin(2-) [cytosol] => Sodium [extracellular] + biliverdin(2-) [extracellular]
